The effect of miR-1 loss on glycolytic and pentose phosphate enzymes and intermediates
microRNA-1 Regulates Metabolic Flexibility in Skeletal Muscle via Pyruvate Metabolism. Ahmed Ismaeel, et al. bioRxiv. 2024 Aug 10;NA(NA). PMC11326265, F7

Glycolytic and pentose phosphate pathway enzymes (ovals) and intermediates depicted. Enzymes up-regulated in miR-1 KO RNA-seq or mitochondrial proteomics indicated by green color, and inactivated enzymes indicated by red color. Up-regulated metabolites in miR-1 KO metabolomics indicated by bolded green text. Green plus sign indicates positive regulation. Target symbol indicates eCLIP-seq-defined miR-1 target. Created using Biorender.com

Candidate Homo sapiens genes, from OCR of the figure and alias matching: G6PD, H6PD, GPI, PGD, PTBP1, ALDOA, GAPDH, ENO1, SLC16A3, PDK4
